MNXR122664: reaction in the MetaNetX namespace

Reaction: dalcochinin (MNXM11299) + D-glucose (MNXM1364061) = dalcochinin-8'-O-beta-glucoside (MNXM8515) + H2O (WATER)
Mass and charge balanced.
Compounds:
- dalcochinin (MNXM11299; metacycM:CPD-9711), C23H24O7, charge 0, SMILES C=C(CO)[C@H]1CC2=C(C=CC3=C2O[C@@H]2COC4=C(C=C(OC)C(OC)=C4)[C@@H]2[C@H]3O)O1
- D-glucose (MNXM1364061; chebi:4167), C6H12O6, charge 0, SMILES OC[C@H]1OC(O)[C@H](O)[C@@H](O)[C@@H]1O
- dalcochinin-8'-O-beta-glucoside (MNXM8515; metacycM:CPD-9677), C29H34O12, charge 0, SMILES C=C(CO[C@@H]1O[C@H](CO)[C@@H](O)[C@H](O)[C@H]1O)[C@H]1CC2=C3OC4COC5=CC(OC)=C(OC)C=C5C4[C@@H](O)C3=CC=C2O1
- H2O (WATER; mnx:WATER), H2O, charge 0, SMILES [H]O[H]
EC numbers: 3.2.1

The same reaction in each source database:
- MetaCyc RXN-9162: dalcochinin-8'-O-beta-glucoside + H2O => dalcochinin + D-glucopyranose
- ModelSEED rxn44153: H2O + dalcochinin glucoside = D-Glucose + 12-dihydroamorphigenin
